# torso-like protein
KEGG ortholog K12377
Symbol: TSL

Pathways
  MAPK signaling pathway - fly (map04013)

Functional classification
  KEGG Orthology (KO) > Brite Hierarchies > Protein families: signaling and cellular processes > Transporters
  Transporters > Other transporters > Pores ion channels

Genes in model organisms
  Drosophila melanogaster (fruit fly): tsl

Cross-references
  TC: 1.C.39.15.1

References
  Martin JR et al. Terminal pattern elements in Drosophila embryo induced by the torso-like protein. Nature 367:741-5 (1994) PMID:8107870
